SPRR2C (Homo sapiens): relations recorded in Comparative Toxicogenomics Database

SPRR2C is affected by Arsenic [PMID 32525701]; Lactic Acid [PMID 30851411]; all-trans-retinoic acid [PMID 25240866]; benzo[a]pyrene [PMID 27901495]; beta-naphthoflavone [PMID 32151702]; hydroquinone [PMID 25240866]; nickel atom [PMID 25583101]; silicon dioxide [PMID 25351596, 34973136]; titanium dioxide [PMID 34973136]; valproic acid [PMID 29154799].